# Exfoliation Syndrome
Organism: Homo sapiens
Source: DisGeNet, disease

Members (6):
- AGPAT1, CACNA1A, LOXL1, POMP, RBMS3, TLCD5